Complex: PrlF-YhaV toxin-antitoxin complex
Organism: Escherichia coli K-12
Complex Portal accession: CPX-4102
Also called: ChpBK-ChpBI complex
Assembly: Heterohexamer

Type II toxin-antitoxin (TA) system formed by the toxin (yhaV), and the antitoxin (prlF). TA systems act as effectors of dormancy and persistence, with the toxin causing growth arrest by interfering with a vital cellular process, such as transcription, translation or DNA replication, and the cognate antitoxin neutralizing the toxin activity during normal growth conditions. yhaV acts as an endoribonuclease able to cleave RNA in the absence of ribosomes, thus inhibiting protein synthesis. Under conditions of stress the antitoxins are selectively degraded by cellular proteases such as Lon (P0A9M0) and ClpXP (CPX-3176), leaving the toxins to exert their effects which result in growth arrest and cell dormancy. Both the antitoxin and, in most cases, the TA complex bind the TA promoter to repress transcription, with TA complexes repressing transcription more efficiently than the antitoxins alone by increasing the co-operativity of antitoxin binding to operators.

Gene Ontology: cis-regulatory region sequence-specific DNA binding (GO:0000987); regulation of growth (GO:0040008); regulation of transcription, DNA-templated (GO:0006355); toxin-antitoxin complex (GO:0110001); sequence-specific DNA binding (GO:0043565); single-species biofilm formation (GO:0044010)

Components:
prlF (Antitoxin PrlF, UniProt P15373), 2 copies
yhaV (Ribonuclease toxin YhaV, UniProt P64594), 4 copies

Evidence: biological system reconstruction evidence based on inference from background scientific knowledge used in manual assertion (ECO:0005547)
References: PMID 17706670, PMID 27409636, PMID 26991085, PMID 28420090